Data on one enzyme class from the literature (BRENDA)
Reaction: N-terminal cleavage of the pro-form of the sporulation protein sigmaK

Van Hoy, B.E.; Hoch, J.A. Characterization of the spoIVB and recN loci of Bacillus subtilis (1990), J. Bacteriol., 172, 1306-1311.
Organisms: Bacillus subtilis
Molecular weight: 45980 Da (calculated from amino acid sequence)
Cloning: fusion protein with beta-galactosidase

Yu, Y.T.N.; Kroos, L. Evidence that SpoIVFB is a novel type of membrane metalloprotease governing intercompartmental communication during Bacillus subtilis sporulation (2000), J. Bacteriol., 182, 3305-3309.
Organisms: Bacillus subtilis, Bacillus subtilis PY79
Reaction and mechanism: self-cleaves Val52-/-Asn53, Ala62-/-Phe63 and Val74-/-Thr75 at the N-terminus of SpoIVB (enzyme contains conserved metalloprotease sequence motif HEXXH) [Bacillus subtilis]
Natural substrates and products: pro-sigmaK + H2O -> sigmaK + 20 amino acid peptide (processing of prosigmaK, which is a protein involved in sporulation) [Bacillus subtilis, Bacillus subtilis PY79]
Localisation: membrane (belongs to the family of putative membrane metalloproteases) [Bacillus subtilis]
Variants: D137A (mutant shows no remaining sporulation activity) [Bacillus subtilis]; D137H (mutant shows no remaining sporulation activity) [Bacillus subtilis]; D137N (mutant shows highly reduced sporulation activity) [Bacillus subtilis]; E44A (mutant shows nearly no remaining sporulation activity) [Bacillus subtilis]; E44D (mutant shows increased sporulation activity) [Bacillus subtilis]; E44Q (mutant shows highly reduced sporulation activity) [Bacillus subtilis]; H43F (mutant shows no remaining sporulation activity, no immunologically detectable enzyme protein) [Bacillus subtilis]; H47F (mutant shows no remaining sporulation activity) [Bacillus subtilis]; I42P (mutant shows increased sporulation activity) [Bacillus subtilis]; comparison of effects of spoIVFB mutation with spoIVFB mutation on accumulation level of the enzymes in the recombinant strains, overview [Bacillus subtilis]
Temperature optimum: 37 °C (in vivo assay at) [Bacillus subtilis]
Cloning: functional expression of wild-type, and expression of amino acid exchange mutants in the mutant strain BSL51, lacking spoIVFA and spoIVFB genes, and in the mutant OR745, lacking gene spoIVFB [Bacillus subtilis]

Hoa, N.T.; Brannigan, J.A.; Cutting, S.M. The PDZ domain of the SpoIVB serine peptidase facilitates multiple functions (2001), J. Bacteriol., 183, 4364-4373.
Organisms: Bacillus subtilis
Natural substrates and products: additional information; comment, then products: enzyme is a critical component of the sigmaK regulatory checkpoint during spore formation, PDZ domain can interact with BofC (not stated)
Substrates and products: enzyme is a critical component of the sigmaK regulatory checkpoint during spore formation, PDZ domain can interact with BofC; products: (not stated)
Post-translational modification: proteolytic modification self-cleavage releases its active form
Variants: D149N impaired self-cleavage, no pro-sigmaK processing; G114A self-cleavage and pro-sigmaK processing similar to wild-type enzyme; G114Q impaired self-cleavage, delayed pro-sigmaK processing; G126A self-cleavage and pro-sigmaK processing similar to wild-type enzyme; G126Q self-cleavage and pro-sigmaK processing similar to wild-type enzyme; G144A self-cleavage and pro-sigmaK processing similar to wild-type enzyme; G144A/N155D self-cleavage and pro-sigmaK processing similar to wild-type enzyme; G144Q self-cleavage and pro-sigmaK processing similar to wild-type enzyme; N155D self-cleavage and pro-sigmaK processing similar to wild-type enzyme; N155Y self-cleavage and pro-sigmaK processing similar to wild-type enzyme; R185H self-cleavage and pro-sigmaK processing similar to wild-type enzyme; R185K self-cleavage and pro-sigmaK processing similar to wild-type enzyme
Molecular weight: 50000 proenzyme, SDS-PAGE

Hoa, N.T.; Brannigan, J.A.; Cutting, S.M. The Bacillus subtilis signaling protein SpoIVB defines a new family of serine peptidases (2002), J. Bacteriol., 184, 191-199.
Organisms: Bacillus subtilis, Bacillus subtilis PY79
Natural substrates and products: self cleavage into at least three distinct species of 46, 45, and 44 kDa [Bacillus subtilis, Bacillus subtilis PY79]; SpoIVFA + H2O -> cleaved SpoIVFA + extracellular domain peptide of SpoIVFA (involved in the regulation of sporulation, cleavage of the extracellular domain, essential for sigmaK processing, cleavage of SpoIVFA activates SpoIVFB which is the enzyme for pro-sigmaK processing) [Bacillus subtilis, Bacillus subtilis PY79]
Localisation: endospore-forming forespore (secreted by the forespore into the intermembrane space between the forespore and the mother cell membrane) [Bacillus subtilis]
Variants: D213L (phenotype indistinguishable from wild type, normal spore formation, slight accumulation of the 50 kDa species) [Bacillus subtilis]; D240L (phenotype indistinguishable from wild type, normal spore formation) [Bacillus subtilis]; D242L (phenotype indistinguishable from null mutant, fails to trigger and sigmaK signaling and to form heat and lysozyme resistant spores, production of an unstable protein that is rapidly cleared by secondary proteolysis) [Bacillus subtilis]; D242N (phenotype indistinguishable from wild type, normal spore formation) [Bacillus subtilis]; D363L (phenotype indistinguishable from null mutant, fails to trigger and sigmaK signaling and to form heat and lysozyme resistant spores, self cleavage of enzyme appears to delayed by approximately 30 min, accumulation of the 50 kDa species) [Bacillus subtilis]; D363N (phenotype indistinguishable from wild type, normal spore formation) [Bacillus subtilis]; H236F (phenotype indistinguishable from null mutant, fails to trigger and sigmaK signaling and to form heat and lysozyme resistant spores) [Bacillus subtilis]; H236N (phenotype indistinguishable from null mutant, fails to trigger and sigmaK signaling and to form heat and lysozyme resistant spores, accumulation of the 50 kDa species) [Bacillus subtilis]; H394D (production of approximately 30% fewer spores than wild type, unable to germinate properly at 37°C) [Bacillus subtilis]; K321A (phenotype indistinguishable from wild type, normal spore formation) [Bacillus subtilis]; K387A (phenotype indistinguishable from wild type, normal spore formation, slight accumulation of the 50 kDa species) [Bacillus subtilis]; N290I (production of approximately 30% fewer spores than wild type, unable to germinate properly at 37°C) [Bacillus subtilis]; S378A (phenotype indistinguishable from null mutant, fails to trigger and sigmaK signaling and to form heat and lysozyme resistant spores) [Bacillus subtilis]; S378K (phenotype indistinguishable from null mutant, fails to trigger and sigmaK signaling and to form heat and lysozyme resistant spores, self cleavage of enzyme appears to delayed by approximately 30 min, accumulation of the 50 kDa species) [Bacillus subtilis]
Subunits: synthesized as 50 kDa protein at about the second h of the sporulation process, starting at h three enzyme is cleaved into at least three distinct species of 46, 45, and 44 kDa, one of which is the active form of the enzyme, further processing into enzymatically inactive 42 and 40 kDa species [Bacillus subtilis]
Cloning: expressed in Escherichia coli BL21(DE3) [Bacillus subtilis]

Oke, V.; Shchepetov, M.; Cutting, S. SpoIVB has two distinct functions during spore formation in Bacillus subtilis (1997), Mol. Microbiol., 23, 223-230.
Organisms: Bacillus subtilis
Natural substrates and products: critical component of the intercompartmental signal-transduction pathway that activates the sigma factor, sigmaK, in the mother cell of the sporulating cell, possible non-signalling function in germ cell wall biosynthesis and the formation of heat-resistant spores
Variants: T228A (can signal processing of pro-sigmaK but is unable to complete its non-signalling function)

Wakeley, P.R.; Dorazi, R.; Hoa, N.T.; Bowyer, J.R.; Cutting, S.M. Proteolysis of SpoIVB is a critical determinant in signalling of Pro-sK processing in Bacillus subtilis (2000), Mol. Microbiol., 36, 1336-1348.
Organisms: Bacillus subtilis
Natural substrates and products: pro-sigmaK -> sigmaK + ? (enzyme is essential for intercompartmental signalling in the sigmaK-checkpoint, activates poteolytic processing of pro-sigmaK to its mature and active form sigmaK, function in formation of heat-resistant spores)
Substrates and products: self-cleavage occurs at three different sites: Val52 and Asn53, Ala62 and Phe63, Val74 and Thr75; pro-sigmaK -> sigmaK + ?
Post-translational modification: proteolytic modification (enzyme is able to self-cleave in trans into at least three discrete products, zymogen is subject to two levels of proteolysis: autoproteolysis generating intermediate products of 42000 Da, 43000 Da and 45000 Da, at least one of which is proposed to be the active form, followed by processing by one or more enzymes to smaller species of 42000 Da and 40000 Da)
Variants: S378A (mutant with blocked self-cleavage)
Molecular weight: 42000 Da (three predominant species of approximately 45000 Da, 43000 Da and 42000 Da after processing); 43000 Da (three predominant species of approximately 45000 Da, 43000 Da and 42000 Da after processing); 45000 Da (three predominant species of approximately 45000 Da, 43000 Da and 42000 Da after processing); 52000 Da (S378A mutant, unprocessed proprotein)

Wakeley, P.; Hoa, N.T.; Cutting, S. BofC negatively regulates SpoIVB-mediated signalling in the Bacillus subtilis sigmaK-checkpoint (2000), Mol. Microbiol., 36, 1415-1424.
Organisms: Bacillus subtilis
Natural substrates and products: initiates proteolytic processing of pro-sigmaK to its mature and active form in the opposed mother cell chamber of the developing cell, interacts with BofC

Dong, T.C.; Cutting, S.M. SpoIVB-mediated cleavage of SpoIVFA could provide the intercellular signal to activate processing of Pro-sigmaK in Bacillus subtilis (2003), Mol. Microbiol., 49, 1425-1434.
Organisms: Bacillus subtilis
Substrates and products: SpoIVFA + H2O -> 17 KDa fragment + 14 KDa fragment (component of the pro-sigmaK processing complex, cleaves between residues 145 and 175)
Molecular weight: 31000 Da (SDS-PAGE)
Cloning: expressed in Escherichia coli

Rudner, D.Z.; Fawcett, P.; Losick, R. A family of membrane-embedded metalloproteases involved in regulated proteolysis of membrane-associated transcription factors (1999), Proc. Natl. Acad. Sci. USA, 96, 14765-14770.
Organisms: Bacillus subtilis
Reaction and mechanism: self-cleaves Val52-/-Asn53, Ala62-/-Phe63 and Val74-/-Thr75 at the N-terminus of SpoIVB (D137 is essential for catalytic activity, mechanism model, enzyme contains conserved metalloprotease sequence motifs HEXXH and NPDG, which are expected to form the catalytic center and are required for catalytic activity)
Natural substrates and products: pro-sigmaK + H2O -> sigmaK + 20 amino acid peptide (processing of prosigmaK, which is a protein involved in sporulation)
Localisation: membrane (catalytic center is located adjacent tot or within the membrane)
Variants: D137A (site-directed mutagenesis, mutant is completely impaired in pro-sigmaK processing); D137E (site-directed mutagenesis, mutant is completely impaired in pro-sigmaK processing); D137N (site-directed mutagenesis, mutant is completely impaired in pro-sigmaK processing); E44A (site-directed mutagenesis, no activity); E44D (site-directed mutagenesis, unaltered activity, similar to wild-type); E44Q (site-directed mutagenesis, no activity); G138A (site-directed mutagenesis, slightly reduced activity); G139A (site-directed mutagenesis, slightly reduced activity); H43A (site-directed mutagenesis, no activity); H43F (site-directed mutagenesis, extremely low enzyme expression, no activity); H47F (site-directed mutagenesis, no activity); N122A (site-directed mutagenesis, extremely low enzyme expression); N122D (site-directed mutagenesis, extremely low enzyme expression); N122Q (site-directed mutagenesis, unaltered activity, similar to wild-type); N129A (site-directed mutagenesis, slightly reduced activity); P132A (site-directed mutagenesis, highly reduced enzyme activity)
Cloning: expression of wild-type and enzyme mutants in mutants strain BSL51 and R13

Prince, H.; Zhou, R.; Kroos, L. Substrate requirements for regulated intramembrane proteolysis of Bacillus subtilis pro-sigmaK (2005), J. Bacteriol., 187, 961-971.
Organisms: Bacillus subtilis
Reaction and mechanism: N-terminal cleavage of the pro-form of the sporulation protein sigmaK (enzyme belongs to S2P family of intramembrane-cleaving proteases)
Substrates and products: pro-sigmaK + H2O -> sigmaK + 20 amino acid peptide (amino acids 1-117 are required as a minimum for pro-sigmaK to serve as a substrate, amino acids 1-126 are cleaved much more efficiently. Substitution E13K in pro-sigmaK reduces accumulation of substrate and prevents cleavage by enzmye)

Dong, T.C.; Cutting, S.M. The PDZ domain of the SpoIVB transmembrane signaling protein enables cis-trans interactions involving multiple partners leading to the activation of the pro-sigmaK processing complex in Bacillus subtilis (2004), J. Biol. Chem., 279, 43468-43478.
Organisms: Bacillus subtilis
Natural substrates and products: autoproteolytical activation. PDZ domain of enzyme binds to enzyme N-terminus to maintain its zymogen form. Following secretion across a spore membrane, domain binds in trans to the C-terminus of another enzyme molecule thus facilitating first cleavage event of enzyme near the N-terminus which releases the enzyme from the forespore membrane; SpoIVFA + H2O -> ? (intrinsic protein substrate)
Post-translational modification: proteolytic modification (autoproteolytical activation. PDZ domain of enzyme binds to enzyme N-terminus to maintain its zymogen form. Following secretion across a spore membrane, domain binds in trans to the C-terminus of another enzyme molecule thus facilitating first cleavage event of enzyme near the N-terminus which releases the enzyme from the forespore membrane)
Variants: N-terminal deletion of residues 1-35, 1-52, 1-62 or 1-74 and additional C-terminal deletion of up to 33 residues. Study on autoactivation process, which involves one trans cleavage by another enzyme protein and two cis cleavages
Subunits: x * 46000, full-length protein, x * 40000, x * 39000, x * 38000, autoactivation products, SDS-PAGE; Enzyme binds specifically to intrinsic protein BofA
Molecular weight: 38000 Da (x * 46000, full-length protein, x * 40000, x * 39000, x * 38000, autoactivation products, SDS-PAGE); 39000 Da (x * 46000, full-length protein, x * 40000, x * 39000, x * 38000, autoactivation products, SDS-PAGE); 40000 Da (x * 46000, full-length protein, x * 40000, x * 39000, x * 38000, autoactivation products, SDS-PAGE); 46000 Da (x * 46000, full-length protein, x * 40000, x * 39000, x * 38000, autoactivation products, SDS-PAGE)

Jiang, X.; Rubio, A.; Chiba, S.; Pogliano, K. Engulfment-regulated proteolysis of SpoIIQ: evidence that dual checkpoints control sigma activity (2005), Mol. Microbiol., 58, 102-115.
Organisms: Bacillus subtilis, Bacillus subtilis PY79, Bacillus subtilis PV79
Natural substrates and products: SpoIIQ + H2O -> ? (protein located in the forespore membrane, cleavage of the extracellular domain, involved in the regulation of sigmaK processing) [Bacillus subtilis, Bacillus subtilis PV79, Bacillus subtilis PY79]; SpoIVFA + H2O -> cleaved SpoIVFA + extracellular domain peptide of SpoIVFA (involved in the regulation of sporulation, cleavage of the extracellular domain, absolutely essential for sigmaK processing) [Bacillus subtilis, Bacillus subtilis PV79, Bacillus subtilis PY79]
Localisation: cell septum (during early engulfment, enzyme localizes to discrete foci at the septum and in traces at the mother cell cytoplasmic membrane. After fusion, there is a continuous accumulation in the outer forespore. Proteins SpoIIQ and SpoIIIAGH are required for correct localization of enzyme) [Bacillus subtilis]; cytoplasmic membrane (during early engulfment, enzyme localize to discrete foci at the septum and in traces at the mother cell cytoplasmic membrane) [Bacillus subtilis]; endospore-forming forespore (secreted by the forespore into the intermembrane space between the forespore and the mother cell membrane) [Bacillus subtilis]; extracellular [Bacillus subtilis]
Variants: cellular localization of enzyme-GFP fusion protein [Bacillus subtilis]

Zhou, R.; Kroos, L. Serine proteases from two cell types target different components of a complex that governs regulated intramembrane proteolysis of pro-sigmaK during Bacillus subtilis development (2005), Mol. Microbiol., 58, 835-846.
Organisms: Bacillus subtilis, Bacillus subtilis PY79, Bacillus subtilis PV79
Natural substrates and products: BofA is unsuitable as a substrate [Bacillus subtilis, Bacillus subtilis PV79, Bacillus subtilis PY79]; self cleavage [Bacillus subtilis, Bacillus subtilis PV79, Bacillus subtilis PY79]; SpoIVFA + H2O -> cleaved SpoIVFA + extracellular domain peptide of SpoIVFA (involved in the regulation of sporulation, cleavage of the extracellular domain, essential for sigmaK processing, cleavage of SpoIVFA activates SpoIVFB which is the enzyme for pro-sigmaK processing) [Bacillus subtilis, Bacillus subtilis PV79, Bacillus subtilis PY79]
Localisation: endospore-forming forespore (secreted by the forespore into the intermembrane space between the forespore and the mother cell membrane) [Bacillus subtilis]
Variants: S378A (unable to process self cleavage, unable to trigger the activation of pro-sigmaK processing) [Bacillus subtilis]
Cloning: expressed as His-tag fusion protein in Escherichia coli BL21(DE3) [Bacillus subtilis]

Zhou, R.; Kroos, L. BofA protein inhibits intramembrane proteolysis of pro-sigmaK in an intercompartmental signaling pathway during Bacillus subtilis sporulation (2004), Proc. Natl. Acad. Sci. USA, 101, 6385-6390.
Organisms: Bacillus subtilis
Reaction and mechanism: N-terminal cleavage of the pro-form of the sporulation protein sigmaK (enzyme is a metalloprotease with a transmembrane H43EXXH47 motif, E44 promotes nucleophilic attack by a water molecule on the carbonyl atom of the substrate peptide bond)
Natural substrates and products: pro-sigmaK + H2O -> sigmaK + 20 amino acid peptide
Substrates and products: pro-sigmaK + H2O -> sigmaK + 20 amino acid peptide (amino acids 1-126 of substrate pro-sigmaK are sufficient to serve as a substrate)
Variants: coexpression of enzyme and its substrate pro-sigmaK in Escherichia coli. Enzyme shows abundant and accurate cleavage of substrate. Coexpression of Bacillus subtilis protein BofA in this system leads to formation of a complex of enzyme and BofA and marked inhibition of pro-sigmaK processing. Inhibition may occur by providing H57 of BofA as metal ligand to the catalytic center of enzyme

Campo N.; Rudner D.Z. SpoIVB and CtpB are both forespore signals in the activation of the sporulation transcription factor sigmaK in Bacillus subtilis (2007), J. Bacteriol., 189, 6021-6027.
Organisms: Bacillus subtilis, Bacillus subtilis PY79
Natural substrates and products: CtpB + H2O -> ? (cleavage is not required to activate CtpB protease activity) [Bacillus subtilis, Bacillus subtilis PY79]; SpoIVFA + H2O -> cleaved SpoIVFA + extracellular domain peptide of SpoIVFA (involved in the regulation of sporulation, cleavage of the extracellular domain at multiple sides, cleavage is thought to cause a conformational change in the signaling complex that activates SpoIVFB-dependent pro-sigmaK processing, activity of SpoIVB is absolutely essential for sigmaK processing) [Bacillus subtilis, Bacillus subtilis PY79]
Substrates and products: CtpB-His6 + H2O -> ? (effective cleavage to a size similar to that observed during sporulation process) [Bacillus subtilis, Bacillus subtilis PY79]
Localisation: endospore-forming forespore (secreted by the forespore into the intermembrane space between the forespore and the mother cell membrane) [Bacillus subtilis]

Campo, N.; Rudner, D.Z. A branched pathway governing the activation of a developmental transcription factor by regulated intramembrane proteolysis (2006), Mol. Cell, 23, 25-35.
Organisms: Bacillus subtilis, Bacillus subtilis PY79
Natural substrates and products: CtpB + H2O -> ? (activation of CtpB) [Bacillus subtilis, Bacillus subtilis PY79]; SpoIVFA + H2O -> cleaved SpoIVFA + extracellular domain peptides of SpoIVFA (involved in the regulation of sporulation, cleavage of the extracellular domain, essential for sigmaK processing, cleavage of SpoIVFA at multiple sites activates SpoIVFB which is the enzyme for pro-sigmaK processing, activation of SpoIVFB is suggested to result from conformational changes caused by SpoIVFA cleavage) [Bacillus subtilis, Bacillus subtilis PY79]
Substrates and products: CtpB + H2O -> ? [Bacillus subtilis, Bacillus subtilis PY79]; GFP-SpoIVFA + H2O -> ? [Bacillus subtilis, Bacillus subtilis PY79]; His tagged extracellular domain of SpoIVFA + H2O -> ? (four cleavage sites identified) [Bacillus subtilis, Bacillus subtilis PY79]
Localisation: endospore-forming forespore (secreted by the forespore into the intermembrane space between the forespore and the mother cell membrane) [Bacillus subtilis]
Cloning: expressed as His-tag fusion protein in Escherichia coli BL21(DE3) pLys [Bacillus subtilis]
Purification: recombinant protein using His-tag [Bacillus subtilis]

Ramixadrez-Guadiana, F.; Rodrigues, C.; Marquis, K.; Campo, N.; Barajas-Ornelas, R.; Brock, K.; Marks, D.; Kruse, A.; Rudner, D. Evidence that regulation of intramembrane proteolysis is mediated by substrate gating during sporulation in Bacillus subtilis (2018), PLoS Genet., 14, e1007753 .
Organisms: Bacillus subtilis, Bacillus subtilis PY79
Substrates and products: pro-sigmaK + H2O -> sigmaK + ? [Bacillus subtilis, Bacillus subtilis PY79]
Function: physiological function (a stable association between the membrane-embedded protease SpoIVFB and its substrate requires SpoIVB signaling. The cytoplasmic cystathionine-beta-synthase domain of the SpoIVFB protease is not critical for this interaction or for pro-sigmaK processing. A model explains IVB-dependent cleavage of SpoIVFA on one side of the membrane triggers a conformational change in the membrane-embedded protease from a closed to an open state allowing pro-sigmaK access to the caged interior of the protease) [Bacillus subtilis]
Localisation: membrane [Bacillus subtilis]

Enzyme: EC 3.4.21.116: SpoIVB peptidase.
Class: Hydrolases > Acting on peptide bonds (peptidases) > Serine endopeptidases
Synonyms: M50.002, S55.001, SpoIVB, SpoIVB serine peptidase, SpolVFB, sporulation protein SpolVFB, stage IV sporulation protein FB
Van Hoy 1990, Protein: spoIVB (P17896)
Yu 2000, Protein: spoIVFB (P26937) [Bacillus subtilis, Bacillus subtilis PY79]
Yu 2000, Names used: M50.002 (Merops-ID) [Bacillus subtilis]; SpolVFB [Bacillus subtilis]; stage IV sporulation protein FB [Bacillus subtilis]
Hoa 2002, Protein: spoIVB (P17896) (residues 187-425) [Bacillus subtilis, Bacillus subtilis PY79]
Hoa 2002, Names used: SpoIVB [Bacillus subtilis]
Wakeley 2000a, Names used: S55.001 (Merops ID)
Dong 2003, Names used: SpoIVB serine peptidase
Rudner 1999, Protein: wild-type strain PY79
Rudner 1999, Names used: M50.002 (Merops-ID); SpolVFB; stage IV sporulation protein FB
Dong 2004, Names used: SpoIVB
Jiang 2005, Names used: SpoIVB [Bacillus subtilis]
Zhou 2005, Names used: SpoIVB [Bacillus subtilis]
Campo N.; Rudner D.Z. 2007, Names used: SpoIVB (not identical with SpoIVFB) [Bacillus subtilis]
Campo 2006, Names used: SpoIVB [Bacillus subtilis]